MNXR196124: 5-fluoromuconolactone lactonohydrolase

Reaction: fluoride + Maleylacetate + 2 H(+) = (+)-5-fluoromuconolactone + H2O
Mass and charge balanced.
Compounds:
- fluoride (MNXM1092965; chebi:17051), F, charge -1, SMILES [F-]
- Maleylacetate (MNXM1363850; seedM:cpd01498), C6H4O5, charge -2, SMILES O=C([O-])/C=C\C(=O)CC(=O)[O-]
- H(+) (MNXM1; mnx:PROTON), H, charge 1, SMILES [H+]
- (+)-5-fluoromuconolactone (MNXM5339; metacycM:CPD-10883), C6H4FO4, charge -1, SMILES O=C1C=C[C@H]([C@@H](F)C(=O)[O-])O1
- H2O (WATER; mnx:WATER), H2O, charge 0, SMILES [H]O[H]
EC numbers: 3.1.1.45 (carboxymethylenebutenolidase)

The same reaction in each source database:
- ModelSEED rxn07908 (5-fluoromuconolactone lactonohydrolase; R08120): H2O + 5-Fluoromuconolactone = 2 H+ + F- + Maleylacetate
